EC 3.2.1.46: galactosylceramidase

Reaction catalysed:
- a beta-D-galactosyl-(1<->1')-N-acylsphing-4-enine + H2O = D-galactose + an N-acylsphing-4-enine
Other names: galactocerebrosidase; galactocerebroside beta-galactosidase; galactosylceramide beta-galactosidase; galcerase
Comments:
- cf. EC 3.2.1.62.
Class: Hydrolases (EC 3.-.-.-) > Glycosylases (EC 3.2.-.-) > Glycosidases, i.e. enzymes hydrolyzing O- and S-glycosyl compounds (EC 3.2.1.-)
Rhea reactions: a beta-D-galactosyl-(1<->1')-N-acylsphing-4-enine + H2O = D-galactose + an N-acylsphing-4-enine (RHEA:14297)
Pathways recorded on its proteins:
- Steroid metabolism; cholesterol metabolism (9)
- Sphingolipid metabolism (6)
- Lipid metabolism; sphingolipid metabolism (3)

Swiss-Prot proteins (21 in 15 organisms):
- Bos taurus (Bovine): GBA1 (Q2KHZ8)
- Caenorhabditis elegans: C29E4.10 (Q95QT2)
- Canis lupus familiaris (Dog) (Canis familiaris): GALC (P54804)
- Cavia porcellus (Guinea pig): Gba3 (P97265)
- Danio rerio (Zebrafish) (Brachydanio rerio): galc (Q5SNX7)
- Homo sapiens (Human): GALC (P54803), GBA1 (P04062), GBA2 (Q9HCG7), GBA3 (Q9H227)
- Macaca mulatta (Rhesus macaque): GALC (O02791)
- Mus musculus (Mouse): Galc (P54818), Gba1 (P17439), Gba2 (Q69ZF3)
- Pan troglodytes (Chimpanzee): GBA1 (Q9BDT0)
- Pongo abelii (Sumatran orangutan) (Pongo pygmaeus abelii): GBA1 (Q5R8E3), GBA3 (Q5RF65)
- Rattus norvegicus (Rat): Gba2 (Q5M868)
- Salmo salar (Atlantic salmon): galc (B5X3C1)
- Sus scrofa (Pig): GBA1 (Q70KH2)
- Xenopus laevis (African clawed frog): galc (Q498K0)
- Xenopus tropicalis (Western clawed frog) (Silurana tropicalis): galc (Q0VA39)
